NAT6: innate immunity interactions
Curated in InnateDB. Organism: Homo sapiens.

- APP interacts with NAT6 (physical association). protein array, PMID 21832049